Pathway: riboflavin biosynthesis
Organism: Pseudoalteromonas translucida (strain TAC 125)

Class: Cofactor biosynthesis

Sub-pathway: 2-hydroxy-3-oxobutyl phosphate from D-ribulose 5-phosphate
Step 1 of 1: 3,4-dihydroxy-2-butanone 4-phosphate synthase, gene ribB (PSHAa1233), UniProt Q3IKS6, EC 4.1.99.12
  D-ribulose 5-phosphate = (2S)-2-hydroxy-3-oxobutyl phosphate + formate + H(+) [RHEA:18457]
  Cofactors: Mg(2+), Mn(2+)
  Function: Catalyzes the conversion of D-ribulose 5-phosphate to formate and 3,4-dihydroxy-2-butanone 4-phosphate.
  Evidence for the pathway: by sequence model

Sub-pathway: riboflavin from 2-hydroxy-3-oxobutyl phosphate and 5-amino-6-(D-ribitylamino)uracil
Step 1 of 2: 6,7-dimethyl-8-ribityllumazine synthase, gene ribH (PSHAa2371), UniProt Q3II28, EC 2.5.1.78
  (2S)-2-hydroxy-3-oxobutyl phosphate + 5-amino-6-(D-ribitylamino)uracil = 6,7-dimethyl-8-(1-D-ribityl)lumazine + phosphate + 2 H2O + H(+) [RHEA:26152]
  Function: Catalyzes the formation of 6,7-dimethyl-8-ribityllumazine by condensation of 5-amino-6-(D-ribitylamino)uracil with 3,4-dihydroxy-2-butanone 4-phosphate. This is the penultimate step in the biosynthesis of riboflavin.
  Evidence for the pathway: by sequence model
